Notch signaling pathway
Source: NCI Pathway Interaction Database, through Pathway Commons. Organism: Homo sapiens.
These relations were computed from reaction records, so a cited paper may support only one of the underlying steps.

Relations between its molecules:
- GTP affects DLL1 [PMID 16137758, 17296795, 18676613]; JAG1, NOTCH1 [PMID 17296795].
- ADAM12 changes the state of DLL1 [PMID 17107962].
- Each of APH1A, APH1B, NCSTN, PSENEN changes the state of DLL1 [PMID 12297508, 12551931, 12794186, 12826675, 14566063, 15274632]; NOTCH1 [PMID 8643690, 9620803, 10206645, 10593990, 10879540, 10882062 and 11 more]; NOTCH2 [PMID 9620803, 10206645, 10958687, 11459941, 11518718, 12209127 and 5 more]; NOTCH3 [PMID 11459941, 11518718, 12297508, 14566063, 15274632, 19640841 and 1 more]; NOTCH4 [PMID 11459941, 11518718, 12297508, 14566063, 15123653, 15274632].
- DLL3 changes the state of DLL1 [PMID 9244302, 9315665, 11006133, 16144902, 17296795, 18676613]; JAG1 [PMID 9315665, 11006133, 16144902, 17296795].
- Each of DNM1, EPS15 changes the state of DLL1, JAG1, NOTCH1 [PMID 17296795].
- FURIN changes the state of NOTCH1 [PMID 9244302, 9653148, 9727485, 10075724, 10221902, 10669757 and 8 more].
- ITCH changes the state of NOTCH1 [PMID 10353900, 10940313, 11818085, 12651094, 12682059, 14986688 and 2 more].
- LNX1 changes the state of NUMB [PMID 11782429].
- MFAP5 changes the state of JAG1 [PMID 17296795, 18417156].
- MIB1 changes the state of DLL1 [PMID 11740940, 11823422, 12530964, 15760269, 15824097, 15829515 and 10 more].
- NEURL1 changes the state of JAG1 [PMID 11740940, 11823422, 12530964, 15760269, 15824097, 15829515 and 6 more].
- NUMB changes the state of NOTCH1 [PMID 10940313, 12682059, 18628966, 19567869].
- RAB11A changes the state of DLL1 [PMID 16137758, 18676613].
- DLL3 controls phosphorylation of NOTCH1 [PMID 9244302, 9315665, 11006133, 16144902, 17296795, 18676613].
- MARK2 controls phosphorylation of MIB1 [PMID 19686683].
- MFAP5 controls phosphorylation of NOTCH1 [PMID 17296795, 18417156].
- Each of APH1A, APH1B, NCSTN, PSENEN controls transport of NOTCH1 [PMID 8643690, 9620803, 10206645, 10593990, 10879540, 10882062 and 10 more]; NOTCH2 [PMID 9620803, 10206645, 10958687, 11459941, 11518718, 12209127 and 5 more]; NOTCH3 [PMID 11459941, 11518718, 12297508, 14566063, 15274632, 19640841 and 1 more]; NOTCH4 [PMID 11459941, 11518718, 12297508, 14566063, 15123653, 15274632].
- DLL3 controls transport of DLL1 [PMID 9244302, 9315665, 11006133, 16144902, 17296795, 18676613].
- Each of DNM1, EPS15 controls transport of DLL1, JAG1, NOTCH1 [PMID 17296795].
- FURIN controls transport of NOTCH1 [PMID 9244302, 9653148].
- Each of ITCH, NUMB controls transport of NOTCH1 [PMID 10940313, 12682059, 18628966, 19567869].
- MIB1 controls transport of DLL1 [PMID 16000382, 16061358, 18043734, 18676613, 19686683].
- Each of ENO1, MYCBP, YY1 controls expression of MYC [PMID 15067010, 16847353, 17114293, 17434929, 18490439].
- Each of EP300, MAML1, MAML2 controls expression of GATA3 [PMID 17658278].
- GATA3 controls expression of IL4 [PMID 10894164, 12055628, 17658278, 17658279].
- NOTCH1 controls expression of CCND1 [PMID 11486031]; CDKN1A [PMID 11432830, 33159583]; GATA3 [PMID 17658278]; IL4 [PMID 17658278, 17658279]; MYC [PMID 1630819, 3045126, 3677090, 9671459, 9727977, 12150994 and 22 more]; PTCRA [PMID 11825871]; SKP2 [PMID 15998794].
- RBPJ controls expression of CCND1 [PMID 11486031]; CDKN1A [PMID 11432830]; GATA3 [PMID 17658278]; IL4 [PMID 17658278, 17658279]; PTCRA [PMID 11825871, 14566327, 17332745, 18032925]; SKP2 [PMID 15998794].
- Found in complexes with one another: EP300, MAML1, NOTCH1, RBPJ [PMID 11390662, 11997524, 12374742, 12913000, 14681455, 15546612 and 3 more].
- Found in complexes with one another: EP300, MAML2, NOTCH1, RBPJ.
- Found in complexes with one another: CNTN1, NOTCH1.
- Found in complexes with one another: CNTN6, NOTCH1.
- Found in complexes with one another: DLK1, NOTCH1.
- Found in complexes with one another: DLL1, NOTCH1.
- Found in complexes with one another: DNER, NOTCH1.
- Found in complexes with one another: JAG1, NOTCH1.
- Found in complexes with one another: JAG2, NOTCH1.
- Found in complexes with one another: MFAP2, NOTCH1.
- Found in complexes with one another: MFAP5, NOTCH1.
- Found in complexes with one another: NOTCH1, YY1 [PMID 12913000].
- Found in complexes with one another: CTBP1, KDM1A, RBBP8, RBPJ, SPEN [PMID 10196224, 12374742, 12700765, 16140033, 16287852].
- Found in complexes with one another: HDAC1, NCOR1, RBPJ [PMID 9694793, 10049357, 11013263].
- Found in complexes with one another: HDAC1, NCOR2, RBPJ [PMID 9150137, 9694793, 11013263, 11486045, 11509665, 11731482].
- Found in complexes with one another: CNTN1, NOTCH2.
- Found in complexes with one another: DLL1, NOTCH2 [PMID 9244302].
- Found in complexes with one another: DLL4, NOTCH2.
- Found in complexes with one another: JAG1, NOTCH2.
- Found in complexes with one another: JAG2, NOTCH2.
- Found in complexes with one another: APH1A, APH1B, NCSTN, PSENEN [PMID 10206645, 12297508, 12740439, 12794186, 14681455, 15274632 and 5 more].
- Found in complexes with one another: NCSTN, PSEN1 [PMID 12297508, 12740439, 12794186, 15274632, 15286082, 15890777 and 2 more].
- Found in complexes with one another: DLL1, NOTCH3.
- Found in complexes with one another: DLL4, NOTCH3.
- Found in complexes with one another: JAG1, NOTCH3.
- Found in complexes with one another: JAG2, NOTCH3.
- Found in complexes with one another: BTRC, CUL1, FBXW7, SKP1 [PMID 9736735, 9990852, 10097128, 10230406, 10471509, 10644755 and 100 more].
- Found in complexes with one another: DLL4, NOTCH4.
- Found in complexes with one another: ITCH, NUMB.

Genes (56): ADAM12, APH1A, APH1B, BTRC, CCND1, CDKN1A, CNTN1, CNTN6, CTBP1, CUL1, DLK1, DLL1, DLL3, DLL4, DNER, DNM1, ENO1, EP300, EPS15, FBXW7, FURIN, GATA3, HDAC1, IL4, ITCH, JAG1, JAG2, KDM1A, LNX1, MAML1, MAML2, MARK2, MFAP2, MFAP5, MIB1, MYC, MYCBP, NCOR1, NCOR2, NCSTN, NEURL1, NOTCH1, NOTCH2, NOTCH3, NOTCH4, NUMB, PSEN1, PSENEN, PTCRA, RAB11A, RBBP8, RBPJ, SKP1, SKP2, SPEN, YY1
Small molecules (1): GTP